CTP biosynthesis via salvage pathway in Salmonella paratyphi C (strain RKS4594)

Class: Pyrimidine metabolism

Sub-pathway: CTP from cytidine
Step 1 of 3: Uridine kinase, gene udk (SPC_1598), UniProt C0Q1G0, EC 2.7.1.48
  uridine + ATP = UMP + ADP + H(+) [RHEA:16825]
  cytidine + ATP = CMP + ADP + H(+) [RHEA:24674]
  Location: Cytoplasm
  Evidence for the pathway: by sequence model
